RHEA:88575: agmatine + butanoyl-CoA = N-butanoylagmatine + CoA + H(+)

Left side:
- agmatine [agmatinium(2+)]: CHEBI:58145; formula C5H16N4, charge 2; SMILES NC(=[NH2+])NCCCC[NH3+]
- butanoyl-CoA [butyryl-CoA(4−)]: CHEBI:57371; formula C25H38N7O17P3S, charge -4; SMILES CCCC(=O)SCCNC(=O)CCNC(=O)[C@H](O)C(C)(C)COP(=O)([O-])OP(=O)([O-])OC[C@H]1O[C@@H](n2cnc3c(N)ncnc32)[C@H](O)[C@@H]1OP(=O)([O-])[O-]
Right side:
- N-butanoylagmatine [N-butyrylagmatine(1+)]: CHEBI:760572; formula C9H21N4O, charge 1
- CoA [coenzyme A(4−)]: CHEBI:57287; formula C21H32N7O16P3S, charge -4; SMILES CC(C)(COP(=O)([O-])OP(=O)([O-])OC[C@H]1O[C@@H](n2cnc3c(N)ncnc32)[C@H](O)[C@@H]1OP(=O)([O-])[O-])[C@@H](O)C(=O)NCCC(=O)NCCS
- H(+) [hydron]: CHEBI:15378; formula H, charge 1; SMILES [H+]
Status: approved, chemically balanced.

Enzymes curated in Swiss-Prot (1 proteins, 1 organisms):
- Drosophila melanogaster (Fruit fly): AgmNAT, Agmatine N-acetyltransferase (Q9W469; physiological direction left-to-right; experimental; PMID:29044148)

Literature: PMID:29044148
